Inhibition, organic anion transporter 1 (OAT1) leads to Increased, blood uric acid concentration
Key event relationship 1131, AOP-Wiki
Upstream event: Inhibition, organic anion transporter 1 (OAT1)
Downstream event: Increased, blood uric acid concentration

Part of:
- Organic anion transporter (OAT1) inhibition leading to renal failure and mortality (AOP 138)